Text mining of the figure suggests these Homo sapiens genes: LBP, TRAF6, TBK1, IRF3, CD44, TLR4, MYD88, CD14

Caption: Low-molecular-weight hyaluronic acid oligosaccharides (depicted as blue squares) are released from the ECM as a result of trauma and regulated by the balance of hyaluronidase inhibitors and hyaluronidase. These oligosaccharides bind to TLR4 along with coaccessory molecules lymphocyte antigen 96 (MD2) and the CD44 receptor. This receptor complex utilizes ERM proteins and MyD88. Ras and NF-κB are upregulated, which leads to downstream production of effectors including MMP-13, TGF-β2, SOCS3 and inflammatory cytokines. By contrast, Gram-negative bacteria release membrane fragments containing LPS (depicted as red hexagons). The fragments bind to LBP, which bind to TLR4s that require CD14 and MD2. Ligand binding to TLR4 activates certain protein kinases (e.g., IRAK, TRAFs and TBK1) that amplify the signal, leading to the inflammatory response and its modulation of the ECM, cell signaling molecules, stress response and immunity related changes. The summation of these protein responses, which result in the final common pathway, may lead to phenotype primary open-angle glaucoma. Certainly, the important feature of this figure is the initial activation of the TLR4 and subsequent downstream effects. Shown in this figure are proposed signaling pathways and components based on the work of several groups. Please note that both pathways lead to the activation of NF-κB, TRIF, TRAM, Mal, ERK, RIP1, IRF-3, JNK and MIP-2. ERM: Ezrin, radixin, moesin; HAS: Hyaluronic acid synthetase; IRF: Interferon-regulatory factor; LBP: Lipopolysaccharide-binding protein; LPS: Lipopolysaccharide; Mal: MyD88 adaptor-like protein; MIP-2: Macrophage inflammatory protein 2; MMP: Matrix metalloproteinase; MyD88: Myeloid differentiation primary response gene 88; Ras: Rat sarcoma G protein; RIP: Receptor-interacting protein; SOCS3: Suppressor of cytokine signaling 3; TLR: Toll-like receptor; TRAM: TRIF-related adaptor molecule; TRIF: Toll/IL-1 receptor-domain-containing adaptor-inducing IFN-β. Repoduced with permission from [].
Paper: Biomarkers of primary open-angle glaucoma. Paul A Knepper, et al. Expert Rev Ophthalmol. 2010 Dec;5(6):731-742. PMC4590996, F2
Pathway figure: Biomarkers of primary open-angle glaucoma
